Pathway figure: Arginine metabolism, the partial reactions of the urea cycle, the L-arginine-NO pathway, a citrulline-NO cycle, and a branch point leading to the formation of guanidino compounds with special reference to conifers in eastern Canada
Paper: Arginine, scurvy and Cartier's "tree of life". Don J Durzan. J Ethnobiol Ethnomed. 2009;5:5-5. PMC2647905, F1
Text mining of the figure suggests these Homo sapiens genes: WDTC1

Caption: Arginine metabolism, the partial reactions of the urea cycle, the L-arginine-NO pathway, a citrulline-NO cycle, and a branch point leading to the formation of guanidino compounds with special reference to conifers in eastern Canada. Enzymes: 1. ornithine carbamoyl transferase, 2. argininosuccinate synthetase, 3. argininosuccinate lyase,4. arginase, 5. nitric oxide synthase, 6. arginine deiminase, 7. arginine decarboxylase, 8. numerous enzymes acting on arginine and responsible for the formation of guanidino compounds. Reactions 1 to 4 comprise the partial reactions of the urea cycle in plants. Not shown is the synthesis and turnover of proteins which alters the pool of available arginine and other protein amino acids. Reactions 2, 3, and 5 comprise the L-arginine-NO pathway and the citrulline-NO cycle, which are responsible for the stress-induced formation of NO from arginine and oxygen. 6. Arginine deiminase is not yet known in conifers but has been reported in other plants. Steps 7 and 8 remove arginine from the urea and citrulline-NO cycles and divert N into the naturally occurring guanidino compounds some of which are inhibitors of respiration. During the onset of winter dormancy, arginine N, the guanidino compounds and proline N accumulate in the physiological fluids. Arginine is stored in reserve proteins to provide N for amino acid, amide, and renewed protein and nucleic acid synthesis in the spring. The conversion of proline to glutamine via glutamic acid now provides transferable hydrogen atoms making proline a readily available and highly-water soluble source of energy and reducing power for the photosynthetic assimilation of carbon dioxide.
